Relations of Homo sapiens prostaglandin G1(1-) in HumanCyc, through Pathway Commons
Pathway Commons derived these pairs by rule from the database's reactions. Any PMIDs belong to those reactions, and may not test the pair.

prostaglandin G1(1-) is produced from all-cis-icosa-8,11,14-trienoate.
prostaglandin G1(1-) is used to produce acceptor; prostaglandin H1(1-).
prostaglandin G1(1-) reacts with hydrogen donor.